Automatic matches of the figure's words to Homo sapiens gene names (unchecked): GPX1, GPX2, GPX3, GPX4, GPX5, GPX6, GPX7, GPX8, NFKB1, CAT, CRAT, GLYAT, SOD1, SOD2, SOD3, TNF, MAPK8, MAPK9, MAPK10, EFS

Caption: Proposed mechanism on how RBLE could act as a hepatoprotective agent in liver injury model·H2O2 is transformed into hydroxyl radical (HO*) through Fenton reaction with the presence of transition metal such as iron and copper. Under normal condition, H2O2 is neutralized by Glutathione Peroxidase (GPX) enzymes activity through oxidation of GSH into GSSG. It seemed that excessive H2O2 lead to down regulation of GPX gene expression. Hydroxyl radical activates NFkB that lead to TNF-α production. TNF/TNFR engagement induces production of catalase (CAT) and superoxide dismutase (SOD) and thus increasing extracellular H2O2. Meanwhile, TNF-α also induced JNK signaling pathways, resulting in increased mitochondrial ROS and lead to activation of Caspase 9 and apoptosis executioner, Caspase3. On the other hand, high amount of HO* triggers mitochondrial permeability transition (MPT), causing mitochondria to swell, and suppress ATP production. This pathway lead to unregulated cell death, necrosis; increase inflammation; and promote cell death. Lack of ATP also affects apoptosis pathway and switch it into necrosis instead. If this condition left untreated, liver injury could take place. Treatment with RBLE could neutralized HO* in cells and thus lowering necrosis, shifted the cells death pathway to apoptosis which induce lower inflammation response instead. Subsequently, RBLE treatment could increase the survival of hepatic cells.
Paper: Hepatoprotective properties of red betel (Piper crocatum Ruiz and Pav) leaves extract towards H2O2-induced HepG2 cells via anti-inflammatory, antinecrotic, antioxidant potency. I. Nyoman Ehrich Lister, et al. Saudi Pharm J. 2020 Oct;28(10):1182-1189. PMC7584795, F5
Pathway figure: Proposed mechanism on how RBLE could act as a hepatoprotective agent in liver injury model·H2O2 is transformed into hydroxyl radical (HO*) through Fenton reaction with the presence of transition metal such as iron and copper
